Pathway figure: Displays canonical IL-1 signaling pathway identified through Ingenuity Pathway Analysis (IPA)
Paper: Whole-exome sequencing to identify novel biological pathways associated with infertility following pelvic inflammatory disease. Brandie D. Taylor, et al. Sex Transm Dis. ;44(1):35-41. PMC5145761, F1
Possible Homo sapiens genes, matched automatically to the figure's text: MYD88, TOLLIP, TRAF6, ECSIT, TAB2, UNK, JUN
Possible Mus musculus genes, matched automatically to the figure's text: ap, ac, Myd88, Tollip, Traf6, Ecsit, Tab2, Unk, Jun

Caption: Displays canonical IL-1 signaling pathway identified through Ingenuity Pathway Analysis (IPA). Genes highlighted in pink represent focus genes. ADCYL [(AC) adenylate cyclase)] is involved in biological processes including activation of protein kinase A activity and G-protein coupled receptor signaling. PRKACB [(PKA) protein kinase cAMP-activated catalytic subunit beta)] is involved in activation of protein kinase A and G-protein coupled receptor signaling. TAB1(TGF-beta activated kinase 1/MAP3K7 binding protein 1) is involved in regulation of MAPK and NFκB activation, signaling through MyD88, and TGFβ signaling. IRAK (interleukin 1 receptor associated kinase 1) is involved in TLR signaling via MyD88, activation of protein kinase A, and G-protein coupled receptor signaling.
